Hexa: innate immunity interactions
Curated in InnateDB. Organism: Mus musculus.

Hexa interacts with Irf8 (physical association; Hexa dna). chromatin immunoprecipitation array, macrophage, ascites, PMID 21731497